Pathway figure: MicroRNA (miRNA) as a hub of regulatory networks underlying complex disease
Paper: MicroRNA: a new entrance to the broad paradigm of systems molecular medicine. Mingyu Liang. Physiol Genomics. 2009 Jul;38(2):113-115. PMC2712222, F2

Caption: MicroRNA (miRNA) as a hub of regulatory networks underlying complex disease. A single miRNA could simultaneously contribute to the regulation of several components of a pathway, multiple pathways in a regulatory network, or even a cluster of diseases. The hypothetical regulatory network shown here is an abstraction of the one reported in Ref. , which was derived from Bayesian dependency analysis and functional annotation of gene expression profiles in Dahl salt-sensitive rats. 1-1, gene #1 in pathway #1; 1-6-a, a gene that is co-regulated with gene 1-6 but has not been shown to be part of pathway #1.
